Organism: Roseiflexus castenholzii (strain DSM 13941 / HLO8)

Member: (+)-T-muurolol synthase ((2E,6E)-farnesyl diphosphate cyclizing), gene Rcas_0622, UniProt A7NH01, EC 4.2.3.98
  (2E,6E)-farnesyl diphosphate + H2O = (+)-T-muurolol + diphosphate [RHEA:32011] PMID:23307484, PMID:27666571, PMID:27829890
  Cofactors: Mg(2+)
  Evidence for the pathway: curator inference (PMID:27829890)

Pathway: terpenoid biosynthesis (secondary metabolite biosynthesis) in Roseiflexus castenholzii (strain DSM 13941 / HLO8).
